EC 2.8.2.16: thiol sulfotransferase

Reaction catalysed:
- a thiol + 3'-phosphoadenylyl sulfate = S-alkyl thiosulfate + adenosine 3',5'-bisphosphate + H(+)
Comments:
- Also acts on dithiols; substrates include glutathione, dithioerythritol and 2,3-bis(sulfanyl)propan-1-ol.
Class: Transferases (EC 2.-.-.-) > Transferring sulfur-containing groups (EC 2.8.-.-) > Sulfotransferases (EC 2.8.2.-)
Rhea reactions: a thiol + 3'-phosphoadenylyl sulfate = S-alkyl thiosulfate + adenosine 3',5'-bisphosphate + H(+) (RHEA:14637)
